Pathway figure: A, Schematic illustration of how calcium dysregulation in the aging association cortex leads to activation of calpain‐2 and an exacerbation in sporadic AD pathology
Paper: The etiology and prevention of early‐stage tau pathology in higher cortical circuits: Insights from aging rhesus macaques. Dibyadeep Datta, et al. Alzheimers Dement. 2025 Feb;21(2). PMC11848412, F5
Text mining of the figure suggests these Homo sapiens genes: ROCK1, LIMK1, APP, CDK5, RYR2

Caption: A, Schematic illustration of how calcium dysregulation in the aging association cortex leads to activation of calpain‐2 and an exacerbation in sporadic AD pathology. Calcium regulatory mechanisms that constrain feedforward cAMP–calcium signaling, for example, PDE4, calbindin, mGluR3, are lost with age and/or inflammation (shown in gray). Activated calpain‐2 leads to tau hyperphosphorylation by disinhibiting GSK3β and cdk5. Disinhibited cdk5 also increases β‐secretase production of Aβ. Calpain‐2 cleavage of hsp70.1 leads to cathepsin‐induced cellular necrosis, identical to the pattern by which neurons degenerate in sporadic AD, as well as increased fibrillation of p‐tau. Furthermore, activated calpain mediates synapse loss through activation of the p38‐MK2‐LIMK1 signaling pathway and cleavage of ROCK1. As APOE ε4 exacerbates calcium dysregulation, and rhesus monkeys are all APOE ε4 homozygotes, they may be particularly susceptible to sporadic AD‐like neuropathology. B, The rhesus monkey model provides the opportunity to test treatments that restore calcium regulation that act upstream of Aβ and tau pathology, and that may be especially involved in the etiology of sporadic AD. This includes: (1) 2‐MPPA and 2‐PMPA that reduce GCPII expression to potentiate mGluR3‐mediated regulation of calcium signaling within postsynaptic compartments to attenuate tau pathology, including p‐tau217 in brain and blood plasma; (2) S107, which stabilizes pS2808‐RyR2 with downstream effector protein calstabin‐2 to prevent excess calcium “leak” from the SER to the cytosol; (3) guanfacine, a selective noradrenergic α2A‐AR agonist that can strengthen network connections and improve cognitive functioning by regulating cAMP–calcium signaling; (4) NA‐184, a highly selective calpain‐2 inhibitor, which is currently under investigation in aged rhesus macaques as a potential therapy. Our hypothesis posits that administration of NA‐184 early in the aging process will prevent tau and amyloid pathology prior to irreversible neuronal degeneration. AD, Alzheimer's disease; Aβ, amyloid beta; α2A‐AR, α2A‐adrenoceptor; APOE, apolipoprotein E; cAMP, cyclic adenosine monophosphate; cdk5, cyclin‐dependent kinase 5; GCPII, glutamate‐carboxypeptidase II; GSK3β, glycogen synthase kinase‐3 beta; mGluR3, metabrotopic glutamate receptor 3; PDE4, phosphodiesterase 4; p‐tau, phosphorylated tau
